Chloropyramine H1-Antihistamine Action (SMP0057585, PW058510)

Organism: Homo sapiens
Category: Metabolite Pathway / Drug Action

Description:
Chloropyramine is a first-generation ethylenediamine H1-antihistamine. H1-antihistamines interfere with the agonist action of histamine at the H1 receptor and are administered to attenuate inflammatory process in order to treat conditions such as allergic rhinitis, allergic conjunctivitis, and urticaria. Reducing the activity of the NF-κB immune response transcription factor through the phospholipase C and the phosphatidylinositol (PIP2) signalling pathways also decreases antigen presentation and the expression of pro-inflammatory cytokines, cell adhesion molecules, and chemotactic factors. Furthermore, lowering calcium ion concentration leads to increased mast cell stability which reduces further histamine release. First-generation antihistamines readily cross the blood-brain barrier and cause sedation and other adverse central nervous system (CNS) effects (e.g. nervousness and insomnia). Second-generation antihistamines are more selective for H1-receptors of the peripheral nervous system (PNS) and do not cross the blood-brain barrier. Consequently, these newer drugs elicit fewer adverse drug reactions.

Proteins:
Gβ (GNB1, P62873); Protein kinase C beta type (PRKCB, P05771); Inositol 1,4,5-trisphosphate receptor type 1 (ITPR1, Q14643); Guanine nucleotide-binding protein G(q) subunit alpha (GNAQ, P50148); 1-phosphatidylinositol 4,5-bisphosphate phosphodiesterase beta-1 (PLCB1, Q9NQ66); Gγ (GNG2, P59768); Nuclear factor NF-kappa-B p105 subunit (NFKB1, P19838); Histamine H1 receptor (HRH1, P35367)

Metabolites:
1,2-diacyl-sn-glycerol; Calcium; Chloropyramine; Guanosine diphosphate; Guanosine triphosphate; Histamine; Inositol 1,4,5-trisphosphate; Water; phosphatidylinositol 4,5-bisphosphate

Steps:
1. Transport: Calcium [Endoplasmic Reticulum] => Calcium [Cytoplasm]; transporter: Inositol 1,4,5-trisphosphate receptor type 1 (ITPR1)
2. Histamine H1 receptor (Homo sapiens)_Gαq (Homo sapiens)_Guanosine diphosphate_Gβγ (Homo sapiens) (HRH1, GNAQ, GNB1, GNG2) => Histamine_Histamine H1 receptor (Homo sapiens) (HRH1) + Guanosine triphosphate_Gαq (Homo sapiens) (GNAQ) + Gβγ (GNB1, GNG2); in Cell Membrane
3. Water + phosphatidylinositol 4,5-bisphosphate => 1,2-diacyl-sn-glycerol + Inositol 1,4,5-trisphosphate; catalyst: 1-phosphatidylinositol 4,5-bisphosphate phosphodiesterase beta-1 (PLCB1); in Cell Membrane

Regulation:
[Guanosine triphosphate:Gαq] activates (+) Phospholipase C, beta 1
Histamine activates (+) [Histamine H1 receptor:Gαq:Guanosine diphosphate:Gβγ]
1,2-Diacyl-sn-glycerol activates (+) protein kinase C beta
Inositol 1,4,5-trisphosphate activates (+) Inositol 1,4,5-trisphosphate receptor type 1 (ITPR1)
protein kinase C beta activates (+) Nuclear factor NF-kappa-B p105 subunit (NFKB1)
Calcium activates (+) protein kinase C beta
Chloropyramine inhibits (-) [Histamine:Histamine H1 receptor]

Linked pathways:
Mast Cells Release Histamine via Histamine

References:
PMID 22035879, PMID 7913608, PMID 2174351, PMID 11118617, PMID 10760467, PMID 9628581, PMID 27108799, PMID 3095147, PMID 16710414, PMID 10833460, PMID 17974005